Organism: Corynebacterium efficiens (strain DSM 44549 / YS-314 / AJ 12310 / JCM 11189 / NBRC 100395)

Sub-pathway: deamido-NAD(+) from nicotinate D-ribonucleotide
Step 1 of 1: Probable nicotinate-nucleotide adenylyltransferase, gene nadD (CE2257), UniProt Q8FN90, EC 2.7.7.18
  nicotinate beta-D-ribonucleotide + ATP + H(+) = deamido-NAD(+) + diphosphate [RHEA:22860]
  Evidence for the pathway: by sequence model

Sub-pathway: NAD(+) from deamido-NAD(+) (ammonia route)
Step 1 of 1: NH(3)-dependent NAD(+) synthetase, gene nadE (CE2428), UniProt Q8FMS2, EC 6.3.1.5
  deamido-NAD(+) + NH4(+) + ATP = AMP + diphosphate + NAD(+) + H(+) [RHEA:21188]
  Evidence for the pathway: by sequence model

Pathway: NAD(+) biosynthesis (cofactor biosynthesis) in Corynebacterium efficiens (strain DSM 44549 / YS-314 / AJ 12310 / JCM 11189 / NBRC 100395).
